growth differentiation factor 9
KEGG ortholog K22673
Symbol: GDF9

## Pathways
* Cytokine-cytokine receptor interaction (map04060)

## Diseases
* Premature ovarian failure (H00627)

## Functional classification
* KEGG Orthology (KO) > Brite Hierarchies > Protein families: signaling and cellular processes > Cytokines and neuropeptides
* Cytokines and neuropeptides > Cytokines > Transforming growth factors (RSTK binding)

## Genes in model organisms
* Homo sapiens (human): GDF9
* Mus musculus (house mouse): Gdf9
* Rattus norvegicus (rat): Gdf9
* Danio rerio (zebrafish): gdf9

## References
* McPherron AC and Lee SJ. GDF-3 and GDF-9: two new members of the transforming growth factor-beta superfamily containing a novel pattern of cysteines. J Biol Chem 268:3444-9 (1993) PMID:8429021
